Reaction: putrescine + H(+) + L-aspartate 4-semialdehyde + NADPH = NADP(+) + carboxyspermidine + H2O
Mass and charge balanced.
Compounds:
- putrescine (MNXM118; chebi:326268), C4H14N2, charge 2, SMILES [NH3+]CCCC[NH3+]
- H(+) (MNXM1; mnx:PROTON), H, charge 1, SMILES [H+]
- L-aspartate 4-semialdehyde (MNXM361; chebi:537519), C4H7NO3, charge 0, SMILES [NH3+][C@@H](CC=O)C(=O)[O-]
- NADPH (MNXM738702; chebi:57783), C21H26N7O17P3, charge -4, SMILES NC(=O)C1=CN([C@@H]2O[C@H](COP(=O)([O-])OP(=O)([O-])OC[C@H]3O[C@@H](N4C=NC5=C4N=CN=C5N)[C@H](OP(=O)([O-])[O-])[C@@H]3O)[C@@H](O)[C@H]2O)C=CC1
- NADP(+) (MNXM5; chebi:58349), C21H25N7O17P3, charge -3, SMILES NC(=O)C1=CC=C[N+]([C@@H]2O[C@H](COP(=O)([O-])OP(=O)([O-])OC[C@H]3O[C@@H](N4C=NC5=C4N=CN=C5N)[C@H](OP(=O)([O-])[O-])[C@@H]3O)[C@@H](O)[C@H]2O)=C1
- carboxyspermidine (MNXM741438; chebi:65072), C8H21N3O2, charge 2, SMILES [NH3+]CCCC[NH2+]CC[C@H]([NH3+])C(=O)[O-]
- H2O (WATER; mnx:WATER), H2O, charge 0, SMILES [H]O[H]

The same reaction in each source database:
- KEGG: Putrescine + L-Aspartate 4-semialdehyde + NADPH + H+ <=> Carboxyspermidine + H2O + NADP+
- Rhea: carboxyspermidine + NADP(+) + H2O = L-aspartate 4-semialdehyde + putrescine + NADPH + H(+)

Names: carboxyspermidine:NADP+ oxidoreductase; carboxynorspermidine synthase
EC numbers: 1.5.1.43 (carboxynorspermidine synthase)
Source identifiers: KEGG R09079, Rhea 34111
MetaNetX MNXR153282
